Relations of Homo sapiens HPRT1 in Comparative Toxicogenomics Database, through Pathway Commons
This database curates links between chemicals and genes. Its gene-to-gene pairs are inferred by rule, often only because both genes are linked to the same chemical, so the cited papers may not show a direct effect.

HPRT1 has its expression controlled by FGF2 [PMID 37664457]; NOG [PMID 27188386].
HPRT1 has its state changed by ABCC2 [PMID 22303861, 28454271, 29681089, 31348918, 36435412]; ABCC4 [PMID 10526209, 18364470]; AGT [PMID 22303861, 28454271, 29084084]; AKR1C3 [PMID 7508562, 21910479, 22539617]; AKR7A2 [PMID 7508562, 21910479, 22539617]; ALB [PMID 7508562, 11961005, 22539617]; ALOX5 [PMID 7508562, 10698703, 22539617]; AOC3 [PMID 7508562, 16081681, 22539617]; APEX1 [PMID 17938202]; APP [PMID 7508562, 12192006, 22539617, 24276282]; AQP7 [PMID 11972053, 32406909]; AQP9 [PMID 11972053, 19341753, 32406909]; AS3MT [PMID 28537708, 32406909]; ATF4 [PMID 17938202]; ATP7A [PMID 7508562, 22539617, 29058724]; BDNF [PMID 17172126, 22303861, 28454271]; BLK [PMID 36435412]; CAT [PMID 7491977, 7508562, 9825118, 11297530, 11641398, 18930813 and 8 more]; CAV1 [PMID 18296501, 22303861, 28454271]; CD28 [PMID 14607919, 22303861, 28454271]; CPD [PMID 21688280, 22303861, 28454271]; CPS1 [PMID 14718356, 22303861, 28454271]; CSF1 [PMID 8193360, 22303861, 28454271]; CSF1R [PMID 7884313, 22303861, 28454271]; CSF2 [PMID 7508562, 8193360, 22303861, 22539617, 28454271, 37871686].
HPRT1 has its state changed by CTSL [PMID 23968587, 32406909]; CXCL8 [PMID 28238931]; CYP1A1 [PMID 7508562, 15720144, 17525473, 19879933, 22539617, 22745795 and 2 more]; CYP1A2 [PMID 7508562, 8625468, 10727902, 19243127, 22539617, 25061110 and 1 more]; CYP1B1 [PMID 15720144, 15958554, 19879933, 22745795, 27913846]; CYP2C9 [PMID 7508562, 22539617, 25061110]; CYP2D6 [PMID 7508562, 22539617, 25061110]; CYP2E1 [PMID 7508562, 18845238, 22303861, 22539617, 25061110, 25243916 and 2 more]; CYP3A4 [PMID 2509067, 7508562, 21798277, 22539617, 25061110, 27913846]; CYP4A11 [PMID 7508562, 22539617, 25061110]; DCXR [PMID 7508562, 22539617, 28595002]; DDAH2 [PMID 22303861, 28454271, 32135237]; EDN1 [PMID 11187978, 22303861, 28454271]; ESR1 [PMID 18296501, 22303861, 28454271]; F2 [PMID 8408661, 22244921, 22303861, 28454271]; GCLM [PMID 12975258, 22303861, 28454271]; GPX1 [PMID 7508562, 8824885, 22539617]; GSTM1 [PMID 17525473]; GSTO1 [PMID 16930657, 32406909]; GSTP1 [PMID 7728948, 11196146, 12893075]; GSTT1 [PMID 16949064, 20017413, 20853577]; HLA-DRB1 [PMID 17075829, 22303861, 28454271]; HMOX1 [PMID 20888885, 22303861, 28454271]; HRAS [PMID 1423875, 7508562, 14971653, 17169990]; HSPA1A [PMID 31730894].
HPRT1 has its state changed by HTN3 [PMID 7508562, 18975018, 22539617]; IAPP [PMID 7508562, 22539617, 23793354]; IFNG [PMID 7508562, 10205001, 11161985, 11520904, 11529938, 11907163 and 15 more]; IGF1 [PMID 7508562, 22539617, 22843358]; IL13 [PMID 7508562, 22539617, 24518246]; IL1A [PMID 16968468, 22303861, 28454271]; IL1B [PMID 7508562, 7519435, 8903404, 8982730, 9312173, 9576743 and 26 more]; IL4 [PMID 12115740, 22303861, 28454271]; IL5 [PMID 18206661, 22303861, 28454271]; INS [PMID 7508562, 16373398, 22031853, 22303861, 22539617, 23504962 and 2 more]; KNG1 [PMID 10535458, 12672649, 22303861, 28454271]; LEP [PMID 9312173, 22303861, 28454271]; MPO [PMID 7772042, 19892774, 24060682, 34085520, 35575633]; NAT1 [PMID 22114069, 37097310]; NAT2 [PMID 17483118, 19243127, 36040704]; NOS1 [PMID 10206825, 10956627, 17098364, 22303861, 25766886, 28454271]; NOS2 [PMID 8975779, 9288130, 9706149, 9743513, 10188978, 10450786 and 61 more]; NOS3 [PMID 10956627, 11740345, 12677255, 15207323, 15956360, 16344378 and 13 more]; NOX5 [PMID 18556569, 22303861, 28454271]; NQO1 [PMID 7508562, 9343371, 15044633, 17490654, 22303861, 22539617 and 1 more]; OGA; PIK3CA [PMID 22303861, 25601987, 28454271]; PNP [PMID 12928150, 19248796, 32406909]; POLH [PMID 22745795]; POR [PMID 7508562, 20561902, 21215309, 22539617, 25061110, 27558805 and 2 more].
HPRT1 has its state changed by PPARG [PMID 16527820, 22303861, 28454271]; PRDX1 [PMID 7508562, 22539617]; PRKAA1 [PMID 20580385, 22303861, 28454271]; PRKCD [PMID 7508562, 22539617, 25523949]; PRL [PMID 21688280, 22303861, 28454271]; PRNP [PMID 7508562, 17112476, 22539617]; PTGS2 [PMID 21300668, 22303861, 28454271]; SIRT6 [PMID 7508562, 22539617, 36356655]; SLC45A4 [PMID 7508562, 22539617, 29058724]; SLC7A7 [PMID 11544277, 22303861, 28454271]; SLCO1B1 [PMID 16479312, 23564645, 32406909, 36435412]; SLCO1B3 [PMID 17369605, 25456266, 26134461, 36435412]; SNCA [PMID 7508562, 22539617]; SOD1 [PMID 7508562, 8824885, 12489993, 22303861, 22539617, 28454271]; SOD2 [PMID 7508562, 10464329, 11297530, 11929863, 12538496, 16162655 and 11 more]; SRC [PMID 18296501, 22303861, 28454271]; SULT1A1 [PMID 7728948, 17483118, 25243916, 26940682, 27913846]; SULT1A2 [PMID 7728948, 26940682]; TNF [PMID 7508562, 7534305, 9374527, 10802230, 12723939, 16492401 and 15 more]; TP53 [PMID 29471073]; VEGFA [PMID 7508562, 22539617, 31162603]; XDH [PMID 20888885, 22303861, 28454271].
HPRT1 is affected by 1-nitropyrene; 2,3,7,8-tetrachlorodibenzodioxine [PMID 21570461, 22574217]; 2-Amino-9H-pyrido[2,3-b]indole; 2-naphthylamine; 3-Nitrobenzanthrone [PMID 17483118]; 4-nitroquinoline N-oxide [PMID 26362870, 28454271]; Arsenic [PMID 36178927]; Benzo[a]pyrene-7,8-diol; Bisphenol B [PMID 34186270]; Enterolactone [PMID 19167446]; Glucose [PMID 31655124]; Gold [PMID 25523186]; Lactic Acid [PMID 30851411]; PhIP [PMID 7728948, 8625468, 10728688, 10987307, 11289141, 12467141]; Resveratrol [PMID 19167446, 23724044]; acrylamide [PMID 15957192, 18407966, 20200216, 32763439]; all-trans-retinoic acid [PMID 21934132, 23724009, 33167477]; aristolochic acid A [PMID 33212167]; arsenite(3-) [PMID 32406909]; atrazine [PMID 22378314, 36841081]; benzo[a]pyrene [PMID 16269432, 22228805, 27901495]; benzo[a]pyrene diol epoxide I [PMID 22745795]; biphenyl-4-amine; bisphenol A [PMID 29275510, 33670352, 34947998]; bisphenol F [PMID 34186270].
HPRT1 is affected by buta-1,3-diene [PMID 20017413, 20853577]; calcitriol [PMID 21592394]; chromium(6+) [PMID 1423875, 7508562, 17169990]; cinnamaldehyde [PMID 17178418]; cobalt dichloride [PMID 19320972]; coumarin [PMID 35688186]; coumestrol [PMID 19167446]; curcumin [PMID 16101141]; cyclosporin A [PMID 27989131]; deguelin [PMID 33512557]; diepoxybutane [PMID 20853577]; dioxygen [PMID 35883890]; dorsomorphin [PMID 27188386]; enzyme inhibitor [PMID 23301498]; fructose [PMID 31655124]; genistein [PMID 22228119]; hydrogen peroxide [PMID 7508562, 22539617]; hypochlorous acid [PMID 19892774]; ivermectin [PMID 32959892]; lead diacetate [PMID 19428946]; methotrexate [PMID 17400583]; microcystin-LR [PMID 36435412]; myclobutanil [PMID 25461557]; neoglucobrassicin [PMID 20846518]; nickel sulfate [PMID 18202158].
HPRT1 is affected by nitric oxide [PMID 22303861, 28454271]; pentachlorophenol [PMID 25243916]; picoxystrobin [PMID 33512557]; potassium bromate [PMID 19853637, 22539617]; potassium dichromate [PMID 1423875, 7508562]; rotenone [PMID 33512557]; sodium arsenite [PMID 34032870]; styrene [PMID 11535253, 12893075]; testosterone [PMID 21592394]; thapsigargin [PMID 22378314]; troglitazone [PMID 19631733]; tunicamycin [PMID 22378314]; valproic acid [PMID 23179753, 26272509, 27188386, 29154799]; vanillin [PMID 17178418]; zidovudine [PMID 10526209].
HPRT1 is in a complex with G3BP1.